T-box(Ala) regulon
Clostridium hiranonis DSM 13275, RegPrecise 3

Biological process: Amino acid metabolism
Effector: Ala-tRNA
Regulator family: RF00230
Regulog: T-box(Ala) - Clostridiaceae
Regulator type: RNA regulatory element
Size: 1 genes in 1 operons
Method: comparative genomics reconstruction; positions are relative to the first gene's start codon

Regulated operons:
- alaS. Element: CAAATGCAAAGAAAA... at -192 (score 113.9). Genes: alaS (CLOHIR_01199): Alanyl-tRNA synthetase (EC 6.1.1.7).
